RIMKLA (Homo sapiens): relations recorded in HumanCyc
Pathway Commons derived these pairs by rule from the database's reactions. Any PMIDs belong to those reactions, and may not test the pair.

RIMKLA catalyses a step that follows the step catalysed by AADAT [PMID 12126930, 18620547]; AASS [PMID 235294, 1169916, 10775527]; ABAT [PMID 7851425, 11238307]; ALDH4A1 [PMID 3944130, 8621661, 22516612]; ASNS [PMID 2564390, 20657015, 21454531, 21644997]; BCAT1 [PMID 6933702, 16141215, 20657015, 21454531, 21644997]; BCAT2 [PMID 6933702, 11170829]; CAD [PMID 19472, 4684686, 8619816, 20657015, 21454531, 21644997]; CISD1 [PMID 36194135]; CTPS1 [PMID 10899599, 16179339, 16820675, 20657015, 21454531, 21644997]; CTPS2 [PMID 10899599, 16179339, 16820675, 20657015, 21454531, 21644997]; FTCD [PMID 7901203, 10773664, 12815595, 20657015, 21454531, 21644997]; GFPT1 [PMID 1460020, 10198162, 11842094, 20657015, 21310273, 21454531 and 1 more]; GFPT2 [PMID 1460020, 10198162, 20657015, 21310273, 21454531, 21644997]; GGT5 [PMID 9080, 19463, 2573352, 8813074, 17924658, 18357469 and 6 more]; GLS [PMID 10719215]; GLS2 [PMID 17267261]; GMPS [PMID 7706277, 8089153, 20657015, 21454531, 21644997, 23816837]; GOT1 [PMID 2241899, 3346220, 7113743, 7460273, 20657015, 21454531 and 2 more]; GOT1L1; GOT2 [PMID 17442055, 21998747]; GPT [PMID 1931970]; GPT2 [PMID 11863375]; KYAT1 [PMID 15606768]; KYAT3.
RIMKLA catalyses a step that follows the step catalysed by NADSYN1 [PMID 12547821, 20657015, 21454531, 21644997]; OPLAH [PMID 9516961, 20657015, 21454531, 21644997, 21651516]; PFAS [PMID 8110788, 18388293, 20657015, 21454531, 21644997]; PPAT [PMID 762062, 4348202, 4726295, 8106516, 8380692, 18388293 and 3 more]; PSAT1 [PMID 12633500]; SLC1A1 [PMID 7914198, 11242046, 16116111, 20657015, 21454531, 21644997 and 1 more]; SLC1A2 [PMID 7521911, 11242046, 14730707, 16116111, 20657015, 21454531 and 2 more]; SLC1A3 [PMID 11242046, 14730707, 16116111, 20657015, 21454531, 21644997 and 1 more]; SLC1A6 [PMID 11242046, 16116111, 20657015, 21454531, 21644997, 24578174]; TAT [PMID 6128088, 7999802, 16602095, 16640556, 20657015, 21153519 and 2 more].
RIMKLA controls consumption of L-glutamate(1-) [PMID 20657015, 21454531, 21644997]; N-acetyl-L-aspartate(2-).
RIMKLA controls production of Ac-Asp-Glu(3-) [PMID 20657015, 21454531, 21644997].